fgf17 (ZFIN:ZDB-GENE-040621-1)
GO-CAM causal activity model. Organism: Danio rerio.

Annotated activities:
- fgf17 acts causally upstream of or within anterior/posterior pattern specification [mutant phenotype: PMID 15196956]
- fgf17 acts causally upstream of or within negative regulation of endodermal cell fate specification [genetic interaction: PMID 16672336]